Automatic matches of the figure's words to Homo sapiens gene names (unchecked): UQCRFS1, RIPK1, RALBP1, KRR1, NFKB1, RELA, SYT1, GORASP1, WNK1, CD40, ARHGEF7, ASCC1, H3P40

Caption: p62‐RIP1‐NF‐κB regulation pathway in ovarian cancer cells. p62 activating the NF‐κB pro‐survival pathway depends on K63‐ubiquitinated RIP1 with cisplatin treatment. Furthermore, the activation of nuclear factor‐ κB (NF‑κB) promotes the transcription of target pro‐survival genes.
Paper: p62/SQSTM1 as an oncotarget mediates cisplatin resistance through activating RIP1‐NF‐κB pathway in human ovarian cancer cells. Xiao‐Yu Yan, et al. Cancer Sci. 2017 Jul;108(7):1405-1413. PMC5497928, F7
Pathway figure: p62‐RIP1‐NF‐KB regulation pathway in ovarian cancer cells
